Type: protein
Organism: Homo sapiens

Curated causal relations that act on it:
1. ATM (Serine-protein kinase ATM) up-regulates the activity of [this protein] by phosphorylation.
  Evidence (PMID 26943034; Homo sapiens): In line with our previous results, IR exposure induced the nuclear accumulation of RanBP9, which was prevented by ATM inhibition using KU-55933. Taken together these data indicate that RanBP9 is a novel target of ATM and that ATM phosphorylates at least two different residues (S181 and S603) of RanBP9 following IR exposure.

Regulated entity: IPO9
Identifier: Q96P70
Protein name: Importin-9